Pathway figure: Efficacy of phytochemicals as immunomodulators in managing COVID-19: a comprehensive view
Paper: Efficacy of phytochemicals as immunomodulators in managing COVID-19: a comprehensive view. Sonali Bhattacharya, et al. Virusdisease. 2021 Sep;32(3):435-445. PMC8224255, F2
Text mining of the figure suggests these Homo sapiens genes: IL6, ACE2, IL2

Caption: Schematic representation of possible immunomodulatory pathway in COVID-19 targeted by phytochemicals. Virus sensing can trigger unregulated NFkB induced inflammatory pathway to produce IL6, TNFα, MCP-1. CD8 + contribute upregulation of inflammatory cytokines and chemokines. Reduced NK cell population results less production of IFNs (IFNγ & IFNα). Cytokine induced inflammation promote accumulation of reactive oxygen species (ROS) and tissue damage in severe disease progression. Abbreviations- IL: Interlukin, IFN: Interferon, MCP-1: Monocyte Chemoattractant Protein -1, GM- CSF: Granulocyte macrophage colony stimulating factor, IP: Interferon gamma induced protein
